Ligand: ins-10
Organism: Caenorhabditis elegans

Receptors in cell-cell communication lists:
daf-2 (Insulin-like receptor): listed by Armingol 2022; Insulin signaling; secreted; ILP to IGFR; literature supported